RHEA:62648: (12S)-hydroxy-(5Z,8Z,10E,14Z)-eicosatetraenoate + O2 = (5S)-hydroperoxy-(12S)-hydroxy-(6E,8Z,10E,14Z)-eicosatetraenoate

Left side:
- (12S)-hydroxy-(5Z,8Z,10E,14Z)-eicosatetraenoate [12(S)-HETE(1−)]: CHEBI:90680; formula C20H31O3, charge -1; SMILES CCCCC/C=C\C[C@H](O)/C=C/C=C\C/C=C\CCCC(=O)[O-]
- O2 [dioxygen]: CHEBI:15379; formula O2, charge 0; SMILES O=O
Right side:
- (5S)-hydroperoxy-(12S)-hydroxy-(6E,8Z,10E,14Z)-eicosatetraenoate [(5S)-hydroperoxy-(12S)-hydroxy-(6E,8Z,10E,14Z)-icosatetraenoate(1−)]: CHEBI:145837; formula C20H31O5, charge -1; SMILES CCCCC/C=C\C[C@H](O)/C=C/C=C\C=C\[C@H](CCCC(=O)[O-])OO
Reaction SMILES (left to right): CCCCC/C=C\C[C@H](O)/C=C/C=C\C/C=C\CCCC(=O)[O-].O=O>>CCCCC/C=C\C[C@H](O)/C=C/C=C\C=C\[C@H](CCCC(=O)[O-])OO
Status: approved, chemically balanced.

Enzymes curated in Swiss-Prot (4 proteins, 4 organisms):
- Homo sapiens (Human): ALOX5, Polyunsaturated fatty acid 5-lipoxygenase (P09917; curator inference; PMID:8631361)
- Mesocricetus auratus (Golden hamster): ALOX5, Polyunsaturated fatty acid 5-lipoxygenase (P51399; by similarity)
- Mus musculus (Mouse): Alox5, Polyunsaturated fatty acid 5-lipoxygenase (P48999; by similarity)
- Rattus norvegicus (Rat): Alox5, Polyunsaturated fatty acid 5-lipoxygenase (P12527; by similarity)

Literature: PMID:8631361
